Grm5 (MGI:MGI:1351342)
Organism: Mus musculus
Type: Gene Ontology causal activity model

Annotated activities:
- Grm5 has PLC activating G protein-coupled glutamate receptor activity [PMID 9185557]
- Grm5 acts causally upstream of or within locomotory behavior [PMID 16280580]
- Grm5 acts causally upstream of or within learning [PMID 9185557]
- Grm5 acts causally upstream of or within regulation of long-term neuronal synaptic plasticity (occurs in hippocampus CA1) [PMID 16024054]
- Grm5 has protein binding; input Homer1 [PMID 12176012]
Other statements:
- Grm5 (located in cytoplasm) [PMID 12176012]
- Grm5 (located in plasma membrane) [PMID 12176012]